Biosynthesis of capsular polysaccharide in Pasteurella multocida

Organism: Pasteurella multocida (NCBI taxon 747)
Biosynthetic class: saccharide
Locus: AF302465.1
Annotation: completeness unknown, quality questionable.

Compounds
- capsular polysaccharide

Genes, in cluster order
- phyA (AAK17907.1; 117 aa, - strand): PhyA. predicted role: biosynthetic, additional; domains Capsule_synth
- dcbE (AAK17906.1; 603 aa, + strand): DcbE
- dcbF (AAK17905.1; 501 aa, + strand): glycosyltransferase DcbF. predicted role: biosynthetic, additional; domains Glycos_transf_2
- dcbC (AAK17904.1; 390 aa, + strand): UDP-glucose dehydrogenase DcbC. predicted role: biosynthetic, additional
- dcbB (AAK17903.1; 477 aa, + strand): glycosyltransferase DcbB. predicted role: biosynthetic, additional; domains Glycos_transf_2
- hexD (AAK17902.1; 56 aa, + strand): HexD

References: PMID 11230405